Cefmetazole
Danio rerio, Comparative Toxicogenomics Database, MeSH D015311

Cefmetazole results in increased expression of mRNA:
- cnnm2a, slc12a3 (PMID 29689360)
